Enzyme: isatin hydrolase
EC 3.5.2.20
Class: Hydrolases > Acting on carbon-nitrogen bonds, other than peptide bonds > In cyclic amides
Systematic name: isatin amidohydrolase

Reaction:
- isatin + H2O = isatinate

Reactions in KEGG:
- Isatin + H2O <=> Isatinate (R11181)

Substrates:
- isatin; H2O

Products:
- isatinate

Comment:
- Requires Mn2+. This enzyme, found in several bacterial species, is involved in the degradation of indole-3-acetic acid.

Orthologs:
- isatin hydrolase (K01475)

History:
- EC 3.5.2.20 created 2014

References:
- Sommer MR and Jochimsen B. Identification of enzymes involved in indole-3-acetic acid degradation. Plant Soil 186:143-149 (1996)
- Bjerregaard-Andersen K et al. A proton wire and water channel revealed in the crystal structure of isatin hydrolase. J Biol Chem 289:21351-9 (2014) PMID:24917679
